Organism: Pseudomonas aeruginosa PAO1
Location: Cytoplasmic Membrane
General function: transmembrane transport

Gene Ontology:
Component: integral component of membrane
Process: transmembrane transport

Protein: probable major facilitator superfamily (MFS) transporter probable MFS transporter (PA4096); also called phlE